Pathway figure: Transcriptomics Reveals Discordant Lipid Metabolism Effects between In Vitro Models Exposed to Elafibranor and Liver Samples of NAFLD Patients after Bariatric Surgery
Paper: Transcriptomics Reveals Discordant Lipid Metabolism Effects between In Vitro Models Exposed to Elafibranor and Liver Samples of NAFLD Patients after Bariatric Surgery. Joost Boeckmans, et al. Cells. 2022 Mar;11(5):893. PMC8909190, F2
Automatic matches of the figure's words to Homo sapiens gene names (unchecked): TARP, APP, IDE, SON, GAL, PREP
Automatic matches of the figure's words to Mus musculus gene names (unchecked): 106821731, soc, App, Ide, Son, Gal, Prep, Aft

Caption: Pathway analysis predicts a reduction of TLR-2/4/9-dependent inflammatory responses by elafibranor in PHH and hSKP-HPC ‘NASH’ cultures, but not in HepaRG ‘NASH’ cultures. Prediction chart based on TLR signaling shows an activation of inflammatory responses in PHH, hSKP-HPC and HepaRG cell cultures exposed to NASH triggers (left panels). When PHH and hSKP-HPC ‘NASH’ cultures are further exposed to elafibranor, this inflammatory response is inhibited in PHH and hSKP-HPC cell cultures, but not in HepaRG cultures (right panels) [orange line = ‘leads to activation’; blue line = ‘leads to inhibition’; yellow line = ‘findings inconsistent with state of downstream molecule’; grey line = ‘effect not predicted’].
